BER subpathways for damaged bases and DNA strand breaks
Early Steps in the DNA Base Excision/Single-Strand Interruption Repair Pathway in Mammalian Cells. Muralidhar L. Hegde, et al. Cell Res. ;18(1):27-47. PMC2692221, F1

A schematic illustration of BER subpathways for damaged bases and DNA strand breaks. The damaged base is represented as a star(*). Divergent base excision steps converge to common steps for end processing, followed by repair DNA synthesis (represented as blue dots) and strand sealing. Polβ could be involved in LP-BER by collaborating with FEN1. Other details are discussed in the text.

Automatic matches of the figure's words to Homo sapiens gene names (unchecked): MPG, GRP, POLB, XRCC1, PCNA, OGG1
